MNXR130027: alcohol dehydrogenase

Reaction: NADH (MNXM10) + H(+) (MNXM1) + 3-methylbutan-2-one (MNXM36620) = S-(+)-3-Methylbutan-2-ol (MNXM169022) + NAD(+) (MNXM8)
Mass and charge balanced.
Compounds:
- NADH (MNXM10; chebi:57945), C21H27N7O14P2, charge -2, SMILES NC(=O)C1=CN([C@@H]2O[C@H](COP(=O)([O-])OP(=O)([O-])OC[C@H]3O[C@@H](N4C=NC5=C4N=CN=C5N)[C@H](O)[C@@H]3O)[C@@H](O)[C@H]2O)C=CC1
- H(+) (MNXM1; mnx:PROTON), H, charge 1, SMILES [H+]
- 3-methylbutan-2-one (MNXM36620; chebi:179699), C5H10O, charge 0, SMILES CC(=O)C(C)C
- S-(+)-3-Methylbutan-2-ol (MNXM169022; sabiorkM:25817), C5H12O, charge 0, SMILES CC(C)[C@H](C)O
- NAD(+) (MNXM8; chebi:57540), C21H26N7O14P2, charge -1, SMILES NC(=O)C1=CC=C[N+]([C@@H]2O[C@H](COP(=O)([O-])OP(=O)([O-])OC[C@H]3O[C@@H](N4C=NC5=C4N=CN=C5N)[C@H](O)[C@@H]3O)[C@@H](O)[C@H]2O)=C1
EC numbers: 1.1.1.1 (alcohol dehydrogenase)

The same reaction in each source database:
- SABIO-RK 10771: NAD+ + S-(+)-3-Methylbutan-2-ol = NADH + H+ + 3-Methylbutan-2-one
